Organism: Corynebacterium glutamicum (strain ATCC 13032 / DSM 20300 / JCM 1318 / BCRC 11384 / CCUG 27702 / LMG 3730 / NBRC 12168 / NCIMB 10025 / NRRL B-2784 / 534)

Sub-pathway: UMP from uracil
Step 1 of 1: Uracil phosphoribosyltransferase, gene upp (Cgl0684), UniProt P58998, EC 2.4.2.9
  UMP + diphosphate = 5-phospho-alpha-D-ribose 1-diphosphate + uracil [RHEA:13017]
  Cofactors: Mg(2+)
  Regulation: Allosterically activated by GTP.
  Function: Catalyzes the conversion of uracil and 5-phospho-alpha-D-ribose 1-diphosphate (PRPP) to UMP and diphosphate.
  Evidence for the pathway: by sequence model

Pathway: UMP biosynthesis via salvage pathway (pyrimidine metabolism) in Corynebacterium glutamicum (strain ATCC 13032 / DSM 20300 / JCM 1318 / BCRC 11384 / CCUG 27702 / LMG 3730 / NBRC 12168 / NCIMB 10025 / NRRL B-2784 / 534).
